M-phase inducer phosphatase 3 (gene CDC25C, UniProt A5D7P0, BMDBP01239)

Organism: Bos taurus
Type: enzyme
EC: 3.1.3.48
General function: Involved in protein tyrosine phosphatase activity
Specific function: Functions as a dosage-dependent inducer in mitotic control. Tyrosine protein phosphatase required for progression of the cell cycle. When phosphorylated, highly effective in activating G2 cells into prophase. Directly dephosphorylates CDK1 and activate its kinase activity (By similarity).

Associated metabolites:
L-Tyrosine